Fenpyrazamine: biotransformation pathway (enviPath, EAWAG-SOIL)

At the end of the incubation time (DAT 120) the amount of 14CO2 reached 6.2-8.5 % of AR with radiolabelling in the pyrazolyl-ring and 5.2 % with radiolabelling in phenyl-ring. No other volatile compounds were detected. The portion of non-extractable residues (NER) steadily increased reaching its peaks between 38.9 and 69.9 % of AR at DAT 120 with radiolabelling in the pyrazolyl-ring and 64.0 % with radiolabelling in phenylring. A partitioning of the heterogeneous NER into humic acid, fulvic acid and humin like fractions was observed. The active substance fenpyrazamine degraded mostly to CO2 and bound residues, but small amounts of radioactivity were identified as metabolites S-2188-OH and S-2188-DC, though the concentrations never exceeded 5 % of AR. The unknowns represented maximum 6.7 % of AR. Undifferentiated regions were regions that did not form discrete peaks and accounted for up to 10.2 % of AR. Under the study conditions (20 ± 2 °C, moisture set at the mean of the water holding capacity values at pF 2 and pF 2.5) degradation of S-2188 was observed, reaching about 10 % of AR in soils PT102 and SK920191, and more than 30 % of AR in soils PT103 and SK15556090. During the study period, no major or minor metabolites could be identified in the tested soils. The metabolite S-2188-OH was identified at maximum 2.4 % of AR (DAT 30 in soil SK920191). The metabolite S-2188-DC was identified at maximum 2.6 % of AR (DAT 14 in soil SK920191). Regions with undifferentiated radioactivity accounted for up to 10.2 % of AR (in soil PT103). This radioactivity is considered to represent radioactivity from S-2188 that was well degraded, and had started to become incorporated into the soil organic matter. It was extracted from soil mainly in the acid extraction solvent rather than the initial neutral solvent. Further, there were up to 11 unknown degradation products for a total of 6.7 % of AR at any time in any soil. The maximum level of any single degradation product was 3.1 % of AR. Metabolic pathway: S-2188 was metabolised under aerobic conditions by cleavage of the thiocarbamate linkage to form S-2188- DC which was further metabolised by hydroxylation at the 4-position of the pyrazolyl ring and tautomerism to form S-2188-OH. Further degradation occurred through mineralisation to CO2 and formation of bound residues. Other possible pathways are the formation of S-2188-OH from S-2188 not involving S-2188-DC and pathways leading to the minor unidentified metabolites.